Organism: Homo sapiens
Source: DisGeNet, disease

Members (9):
1. CALCA, ESR1, FHL5, HTR2A, LRP1, PRDM16, SUGCT, TGFBR2, TRPM8

Category: Acute Confusional Migraine